RHEA:11120: cyanase

Enzyme classification: EC 4.2.1.104, cyanase
Equation: cyanate + hydrogencarbonate + 3 H(+) = NH4(+) + 2 CO2
Left side:
- cyanate: CHEBI:29195; formula CNO, charge -1; SMILES N#C[O-]
- hydrogencarbonate: CHEBI:17544; formula CHO3, charge -1; SMILES O=C([O-])O
- 3 x H(+) [hydron]: CHEBI:15378; formula H, charge 1; SMILES [H+]
Right side:
- NH4(+) [ammonium]: CHEBI:28938; formula H4N, charge 1; SMILES [NH4+]
- 2 x CO2 [carbon dioxide]: CHEBI:16526; formula CO2, charge 0; SMILES O=C=O
Reaction SMILES (left to right): N#C[O-].O=C([O-])O.[H+].[H+].[H+]>>[H][N+]([H])([H])[H].O=C=O.O=C=O
Status: approved, chemically balanced.
Gene Ontology function: GO:0008824 cyanate hydratase activity
Cross-references: EcoCyc RXN-12893; MetaCyc RXN-12893; KEGG R07315
Comment: Multi-step reaction: RHEA:18489 and RHEA:15649

Enzymes curated in Swiss-Prot (124 proteins, 124 organisms):
- Acaryochloris marina (strain MBIC 11017): cynS, Cyanate hydratase (B0C8H2; by sequence model)
- Ajellomyces capsulatus (strain G186AR / H82 / ATCC MYA-2454 / RMSCC 2432) (Darling's disease fungus) (Histoplasma capsulatum): CYN1, Cyanate hydratase (C0NWE3; by sequence model)
- Ajellomyces capsulatus (strain H143) (Darling's disease fungus) (Histoplasma capsulatum): CYN1, Cyanate hydratase (C6HBW5; by sequence model)
- Ajellomyces dermatitidis (strain ER-3 / ATCC MYA-2586) (Blastomyces dermatitidis): CYN1, Cyanate hydratase (C5G6H8; by sequence model)
- Albidiferax ferrireducens (strain ATCC BAA-621 / DSM 15236 / T118) (Rhodoferax ferrireducens): cynS, Cyanate hydratase (Q21S14; by sequence model)
- Aquifex aeolicus (strain VF5): cynS, Cyanate hydratase (O66587; by sequence model)
- Arabidopsis thaliana (Mouse-ear cress): CYN, Cyanate hydratase (O22683; by sequence model)
- Arthroderma otae (strain ATCC MYA-4605 / CBS 113480) (Microsporum canis): CYN1, Cyanate hydratase (C5FMD4; by sequence model)
- Aspergillus clavatus (strain ATCC 1007 / CBS 513.65 / DSM 816 / NCTC 3887 / NRRL 1 / QM 1276 / 107): cyn1, Cyanate hydratase (A1C7Y5; by sequence model)
- Aspergillus fischeri (strain ATCC 1020 / DSM 3700 / CBS 544.65 / FGSC A1164 / JCM 1740 / NRRL 181 / WB 181) (Neosartorya fischeri): cyn1, Cyanate hydratase (A1DIL2; by sequence model)
- Aspergillus flavus (strain ATCC 200026 / FGSC A1120 / IAM 13836 / NRRL 3357 / JCM 12722 / SRRC 167): cyn1, Cyanate hydratase (B8NQ08; by sequence model)
- Aspergillus fumigatus (strain ATCC MYA-4609 / CBS 101355 / FGSC A1100 / Af293) (Neosartorya fumigata): cyn1, Cyanate hydratase (Q4WZL3; by sequence model)
- Aspergillus fumigatus (strain CBS 144.89 / FGSC A1163 / CEA10) (Neosartorya fumigata): cyn1, Cyanate hydratase (B0XV83; by sequence model)
- Aspergillus nidulans (strain FGSC A4 / ATCC 38163 / CBS 112.46 / NRRL 194 / M139) (Emericella nidulans): cyn1, Cyanate hydratase (C8VCM2; by sequence model)
- Aspergillus niger (strain ATCC MYA-4892 / CBS 513.88 / FGSC A1513): cyn1, Cyanate hydratase (A2R692; by sequence model)
- Aspergillus oryzae (strain ATCC 42149 / RIB 40) (Yellow koji mold): cyn1, Cyanate hydratase (Q2UAX9; by sequence model)
- Aspergillus terreus (strain NIH 2624 / FGSC A1156): cyn1, Cyanate hydratase (Q0CVK8; by sequence model)
- Blastomyces gilchristii (strain SLH14081) (Blastomyces dermatitidis): CYN1, Cyanate hydratase (C5JJW0; by sequence model)
- Botrytis cinerea (strain B05.10) (Noble rot fungus) (Botryotinia fuckeliana): cyn1, Cyanate hydratase (A6S6V7; by sequence model)
- Burkholderia ambifaria (strain ATCC BAA-244 / DSM 16087 / CCUG 44356 / LMG 19182 / AMMD) (Burkholderia cepacia (strain AMMD)): cynS, Cyanate hydratase (Q0B2Y2; by sequence model)
- Burkholderia ambifaria (strain MC40-6): cynS, Cyanate hydratase (B1Z5U9; by sequence model)
- Burkholderia cenocepacia (strain ATCC BAA-245 / DSM 16553 / LMG 16656 / NCTC 13227 / J2315 / CF5610) (Burkholderia cepacia (strain J2315)): cynS, Cyanate hydratase (B4EJC2; by sequence model)
- Burkholderia cenocepacia (strain HI2424): cynS, Cyanate hydratase (A0AXK2; by sequence model)
- Burkholderia lata (strain ATCC 17760 / DSM 23089 / LMG 22485 / NCIMB 9086 / R18194 / 383): cynS, Cyanate hydratase (Q391E0; by sequence model)
- Burkholderia mallei (strain ATCC 23344): cynS, Cyanate hydratase (Q62H08; by sequence model)
- Burkholderia mallei (strain NCTC 10229): cynS, Cyanate hydratase (A2S5L0; by sequence model)
- Burkholderia mallei (strain NCTC 10247): cynS, Cyanate hydratase (A3MRF1; by sequence model)
- Burkholderia mallei (strain SAVP1): cynS, Cyanate hydratase (A1V0I2; by sequence model)
- Burkholderia orbicola (strain AU 1054): cynS, Cyanate hydratase (Q1BL48; by sequence model)
- Burkholderia orbicola (strain MC0-3): cynS, Cyanate hydratase (B1K759; by sequence model)
- Burkholderia pseudomallei (strain 1106a): cynS, Cyanate hydratase (A3NZD0; by sequence model)
- Burkholderia pseudomallei (strain 668): cynS, Cyanate hydratase (A3NDL7; by sequence model)
- Burkholderia pseudomallei (strain K96243): cynS, Cyanate hydratase (Q63QS4; by sequence model)
- Burkholderia thailandensis (strain ATCC 700388 / DSM 13276 / CCUG 48851 / CIP 106301 / E264): cynS, Cyanate hydratase (Q2SZA4; by sequence model)
- Burkholderia vietnamiensis (strain G4 / LMG 22486) (Burkholderia cepacia (strain R1808)): cynS, Cyanate hydratase (A4JRR6; by sequence model)
- Chaetomium globosum (Soil fungus): CYN1, Cyanate hydratase (Q4JJB1; by sequence model)
- Chromobacterium violaceum (strain ATCC 12472 / DSM 30191 / JCM 1249 / CCUG 213 / NBRC 12614 / NCIMB 9131 / NCTC 9757 / MK): cynS, Cyanate hydratase (Q7NWU9; by sequence model)
- Coccidioides posadasii (strain C735) (Valley fever fungus): CYN1, Cyanate hydratase (C5PDS9; by sequence model)
- Coprinopsis cinerea (strain Okayama-7 / 130 / ATCC MYA-4618 / FGSC 9003) (Inky cap fungus) (Hormographiella aspergillata): CYN1, Cyanate hydratase (A8NV38; by sequence model)
- Cryptococcus deneoformans (strain B-3501A) (Cryptococcus neoformans var. neoformans serotype D): CYN1, Cyanate hydratase (P0CN03; by sequence model)
- Cryptococcus deneoformans (strain JEC21 / ATCC MYA-565) (Cryptococcus neoformans var. neoformans serotype D): CYN1, Cyanate hydratase (P0CN02; by sequence model)
- Cupriavidus necator (strain ATCC 17699 / DSM 428 / KCTC 22496 / NCIMB 10442 / H16 / Stanier 337) (Ralstonia eutropha): cynS, Cyanate hydratase (Q0K572; by sequence model)
- Dechloromonas aromatica (strain RCB): cynS, Cyanate hydratase (Q47G40; by sequence model)
- Escherichia coli (strain 55989 / EAEC): cynS, Cyanate hydratase (B7L4Z6; by sequence model)
- Escherichia coli (strain ATCC 8739 / DSM 1576 / NBRC 3972 / NCIMB 8545 / WDCM 00012 / Crooks): cynS, Cyanate hydratase (B1J0T9; by sequence model)
- Escherichia coli (strain K12 / DH10B): cynS, Cyanate hydratase (B1XBI8; by sequence model)
- Escherichia coli (strain K12): cynS, Cyanate hydratase (P00816)
- Escherichia coli (strain SE11): cynS, Cyanate hydratase (B6HZW6; by sequence model)
- Escherichia coli (strain SMS-3-5 / SECEC): cynS, Cyanate hydratase (B1LIM5; by sequence model)
- Escherichia coli O139:H28 (strain E24377A / ETEC): cynS, Cyanate hydratase (A7ZI88; by sequence model)
- Escherichia coli O157:H7: cynS, Cyanate hydratase (P58704)
- Escherichia coli O157:H7 (strain EC4115 / EHEC): cynS, Cyanate hydratase (B5Z2P3; by sequence model)
- Escherichia coli O17:K52:H18 (strain UMN026 / ExPEC): cynS, Cyanate hydratase (B7N8P7; by sequence model)
- Escherichia coli O7:K1 (strain IAI39 / ExPEC): cynS, Cyanate hydratase (B7NK15; by sequence model)
- Escherichia coli O8 (strain IAI1): cynS, Cyanate hydratase (B7M2Y9; by sequence model)
- Escherichia coli O9:H4 (strain HS): cynS, Cyanate hydratase (A7ZWY8; by sequence model)
- Fusarium vanettenii (strain ATCC MYA-4622 / CBS 123669 / FGSC 9596 / NRRL 45880 / 77-13-4) (Fusarium solani subsp. pisi): CYN1, Cyanate hydratase (C7YTF5; by sequence model)
- Glycine max (Soybean) (Glycine hispida): CYN, Cyanate hydratase (C6SXE1; by sequence model)
- Histoplasma mississippiense (Darling's disease fungus): CYN1, Cyanate hydratase (A6R853; by sequence model)
- Laccaria bicolor (strain S238N-H82 / ATCC MYA-4686) (Bicoloured deceiver) (Laccaria laccata var. bicolor): CYN1, Cyanate hydratase (B0DN41; by sequence model)
- Marinomonas sp. (strain MWYL1): cynS, Cyanate hydratase (A6W1Q1; by sequence model)
- Medicago truncatula (Barrel medic) (Medicago tribuloides): CYN, Cyanate hydratase (B7FKW7; by sequence model)
- Methylibium petroleiphilum (strain ATCC BAA-1232 / LMG 22953 / PM1): cynS, Cyanate hydratase (A2SLJ8; by sequence model)
- Methylobacillus flagellatus (strain ATCC 51484 / DSM 6875 / VKM B-1610 / KT): cynS, Cyanate hydratase (Q1GZA1; by sequence model)
- Mycobacterium avium (strain 104): cynS, Cyanate hydratase (A0QL81; by sequence model)
- Mycobacteroides abscessus (strain ATCC 19977 / DSM 44196 / CCUG 20993 / CIP 104536 / JCM 13569 / NCTC 13031 / TMC 1543 / L948) (Mycobacterium abscessus): cynS, Cyanate hydratase (B1ME90; by sequence model)
- Mycolicibacterium paratuberculosis (strain ATCC BAA-968 / K-10) (Mycobacterium paratuberculosis): cynS, Cyanate hydratase (P61192; by sequence model)
- Mycolicibacterium vanbaalenii (strain DSM 7251 / JCM 13017 / BCRC 16820 / KCTC 9966 / NRRL B-24157 / PYR-1) (Mycobacterium vanbaalenii): cynS, Cyanate hydratase (A1T8R2; by sequence model)
- Mycosarcoma maydis (Corn smut fungus) (Ustilago maydis): CYN1, Cyanate hydratase (Q4PD40; by sequence model)
- Neurospora crassa (strain ATCC 24698 / 74-OR23-1A / CBS 708.71 / DSM 1257 / FGSC 987): cyn1, Cyanate hydratase (Q871Z4; by sequence model)
- Nostoc sp. (strain PCC 7120 / SAG 25.82 / UTEX 2576): cynS, Cyanate hydratase (P58703; by sequence model)
- Oryza sativa subsp. indica (Rice): CYN, Cyanate hydratase (A2Z8F9; by sequence model)
- Oryza sativa subsp. japonica (Rice): CYN, Cyanate hydratase (Q9FWK4; by sequence model)
- Paracoccidioides brasiliensis (strain Pb03): CYN1, Cyanate hydratase (C0S4M2; by sequence model)
- Paracoccidioides brasiliensis (strain Pb18): CYN1, Cyanate hydratase (C1FZ35; by sequence model)
- Paracoccidioides lutzii (strain ATCC MYA-826 / Pb01) (Paracoccidioides brasiliensis): CYN1, Cyanate hydratase (C1H765; by sequence model)
- Parastagonospora nodorum (strain SN15 / ATCC MYA-4574 / FGSC 10173) (Glume blotch fungus) (Phaeosphaeria nodorum): CYN1, Cyanate hydratase (Q0UBT2; by sequence model)
- Parasynechococcus marenigrum (strain WH8102): cynS, Cyanate hydratase (Q7U3E2; by sequence model)
- Penicillium rubens (strain ATCC 28089 / DSM 1075 / NRRL 1951 / Wisconsin 54-1255) (Penicillium chrysogenum): cyn1, Cyanate hydratase (B6HIM5; by sequence model)
- Phaeodactylum tricornutum (strain CCAP 1055/1): CYN, Cyanate hydratase (B7FRE8; by sequence model)
- Photorhabdus laumondii subsp. laumondii (strain DSM 15139 / CIP 105565 / TT01) (Photorhabdus luminescens subsp. laumondii): cynS, Cyanate hydratase (Q7NA33; by sequence model)
- Physcomitrium patens (Spreading-leaved earth moss) (Physcomitrella patens): CYN, Cyanate hydratase (A9TND9; by sequence model)
- Podospora anserina (strain S / ATCC MYA-4624 / DSM 980 / FGSC 10383) (Pleurage anserina): CYN1, Cyanate hydratase (B2B4S6; by sequence model)
- Polaromonas sp. (strain JS666 / ATCC BAA-500): cynS, Cyanate hydratase (Q12GT8; by sequence model)
- Polynucleobacter asymbioticus (strain DSM 18221 / CIP 109841 / QLW-P1DMWA-1) (Polynucleobacter necessarius subsp. asymbioticus): cynS, Cyanate hydratase (A4SXJ6; by sequence model)
- Populus trichocarpa (Western balsam poplar) (Populus balsamifera subsp. trichocarpa): CYN, Cyanate hydratase (B9HSR7; by sequence model)
- Prochlorococcus marinus (strain NATL1A): cynS, Cyanate hydratase (A2BZH4; by sequence model)
- Prochlorococcus marinus (strain NATL2A): cynS, Cyanate hydratase (Q46I00; by sequence model)
- Prochlorococcus marinus subsp. pastoris (strain CCMP1986 / NIES-2087 / MED4): cynS, Cyanate hydratase (Q7V2U0; by sequence model)
- Pseudomonas aeruginosa (strain ATCC 15692 / DSM 22644 / CIP 104116 / JCM 14847 / LMG 12228 / 1C / PRS 101 / PAO1): cynS, Cyanate hydratase (Q9I263; by sequence model)
- Pseudomonas aeruginosa (strain LESB58): cynS, Cyanate hydratase (B7VA51; by sequence model)
- Pseudomonas aeruginosa (strain UCBPP-PA14): cynS, Cyanate hydratase (Q02LK0; by sequence model)
- Pseudomonas entomophila (strain DSM 28517 / CCUG 61470 / CECT 7985 / L48): cynS, Cyanate hydratase (Q1I7P9; by sequence model)
- Pseudomonas fluorescens (strain ATCC BAA-477 / NRRL B-23932 / Pf-5): cynS, Cyanate hydratase (Q4KGL6; by sequence model)
- Pseudomonas paraeruginosa (strain DSM 24068 / PA7) (Pseudomonas aeruginosa (strain PA7)): cynS, Cyanate hydratase (A6V6B1; by sequence model)
- Pseudomonas putida (strain ATCC 700007 / DSM 6899 / JCM 31910 / BCRC 17059 / LMG 24140 / F1): cynS, Cyanate hydratase (A5W5F5; by sequence model)
- Pseudomonas putida (strain W619): cynS, Cyanate hydratase (B1JA05; by sequence model)
- Pseudomonas savastanoi pv. phaseolicola (strain 1448A / Race 6) (Pseudomonas syringae pv. phaseolicola (strain 1448A / Race 6)): cynS, Cyanate hydratase (Q48GB5; by sequence model)
- Pseudomonas syringae pv. syringae (strain B728a): cynS, Cyanate hydratase (Q4ZQQ7; by sequence model)
- Pseudomonas syringae pv. tomato (strain ATCC BAA-871 / DC3000): cynS, Cyanate hydratase (Q885A6; by sequence model)
- Pyrenophora tritici-repentis (strain Pt-1C-BFP) (Wheat tan spot fungus) (Drechslera tritici-repentis): cyn1, Cyanate hydratase (B2WIX9; by sequence model)
- Pyricularia oryzae (strain 70-15 / ATCC MYA-4617 / FGSC 8958) (Rice blast fungus) (Magnaporthe oryzae): CYN1, Cyanate hydratase (A4R2S1; by sequence model)
- Ralstonia pickettii (strain 12J): cynS, Cyanate hydratase (B2UK94; by sequence model)
- Ricinus communis (Castor bean): CYN, Cyanate hydratase (B9T3R0; by sequence model)
- Sclerotinia sclerotiorum (strain ATCC 18683 / 1980 / Ss-1) (White mold) (Whetzelinia sclerotiorum): cyn1, Cyanate hydratase (A7F1L5; by sequence model)
- Serratia proteamaculans (strain 568): cynS, Cyanate hydratase (A8GBZ7; by sequence model)
- Sordaria macrospora (strain ATCC MYA-333 / DSM 997 / K(L3346) / K-hell): CYN1, Cyanate hydratase (D1ZHN6; by sequence model)
- Sorghum bicolor (Sorghum) (Sorghum vulgare): CYN, Cyanate hydratase (C5WYI7; by sequence model)
- Sulfurisphaera tokodaii (strain DSM 16993 / JCM 10545 / NBRC 100140 / 7) (Sulfolobus tokodaii): cynS, Cyanate hydratase (Q972W5; by sequence model)
- Synechococcus elongatus (strain ATCC 33912 / PCC 7942 / FACHB-805) (Anacystis nidulans R2): cynS, Cyanate hydratase (Q59948; by sequence model)
- Synechococcus sp. (strain ATCC 27144 / PCC 6301 / SAUG 1402/1) (Anacystis nidulans): cynS, Cyanate hydratase (Q5N0J1; by sequence model)
- Synechococcus sp. (strain CC9311): cynS, Cyanate hydratase (Q0I634; by sequence model)
- Synechocystis sp. (strain ATCC 27184 / PCC 6803 / Kazusa): cynS, Cyanate hydratase (Q55367; by sequence model)
- Talaromyces marneffei (strain ATCC 18224 / CBS 334.59 / QM 7333) (Penicillium marneffei): cyn1, Cyanate hydratase (B6Q2W9; by sequence model)
- Talaromyces stipitatus (strain ATCC 10500 / CBS 375.48 / QM 6759 / NRRL 1006) (Penicillium stipitatum): cyn1, Cyanate hydratase (B8MQZ4; by sequence model)
- Teredinibacter turnerae (strain ATCC 39867 / T7901): cynS, Cyanate hydratase (C5BUK2; by sequence model)
- Thalassiosira pseudonana (Marine diatom) (Cyclotella nana): CYN, Cyanate hydratase (B5YM03; by sequence model)
- Thiobacillus denitrificans (strain ATCC 25259 / T1): cynS, Cyanate hydratase (Q3SHJ2; by sequence model)
- Trichormus variabilis (strain ATCC 29413 / PCC 7937) (Anabaena variabilis): cynS, Cyanate hydratase (Q3M8R1; by sequence model)
- Uncinocarpus reesii (strain UAMH 1704) (Gymnoascus siglerae): CYN1, Cyanate hydratase (C4JUN6; by sequence model)
- Variovorax paradoxus (strain S110): cynS, Cyanate hydratase (C5CRQ4; by sequence model)
- Verticillium alfalfae (strain VaMs.102 / ATCC MYA-4576 / FGSC 10136) (Verticillium wilt of alfalfa) (Verticillium albo-atrum): CYN1, Cyanate hydratase (C9S8A7; by sequence model)
- Vitis vinifera (Grape): CYN, Cyanate hydratase (A5BJL8; by sequence model)
- Zea mays (Maize): CYN, Cyanate hydratase (B6TTW1; by sequence model)

Literature: PMID:7768821, PMID:7947823, PMID:3110153, PMID:6994799, PMID:13775509, PMID:10801492, PMID:5322950
